Caption: Proposed biosynthetic pathway for WAP-8294A2 products from L. enzymogenes.
Paper: Identification and Characterization of the Anti-Methicillin-Resistant Staphylococcus aureus WAP-8294A2 Biosynthetic Gene Cluster from Lysobacter enzymogenes OH11   . Wei Zhang, et al. Antimicrob Agents Chemother. 2011 Dec;55(12):5581-5589. PMC3232812, F4
Pathway figure: Proposed biosynthetic pathway for WAP-8294A2 products from L
